Left side:
- selenite [selenite(2−)]: CHEBI:18212; formula O3Se, charge -2; SMILES O=[Se]([O-])[O-]
- menaquinone-8: CHEBI:44027; formula C51H72O2, charge 0; SMILES CC(C)=CCC/C(C)=C/CC/C(C)=C/CC/C(C)=C/CC/C(C)=C/CC/C(C)=C/CC/C(C)=C/CC/C(C)=C/CC1=C(C)C(=O)c2ccccc2C1=O
- H2O [water]: CHEBI:15377; formula H2O, charge 0; SMILES O
Right side:
- selenate: CHEBI:15075; formula O4Se, charge -2; SMILES O=[Se](=O)([O-])[O-]
- menaquinol-8: CHEBI:61684; formula C51H74O2, charge 0; SMILES CC(C)=CCC/C(C)=C/CC/C(C)=C/CC/C(C)=C/CC/C(C)=C/CC/C(C)=C/CC/C(C)=C/CC/C(C)=C/Cc1c(C)c(O)c2ccccc2c1O
Reaction SMILES (left to right): O=[Se]([O-])[O-].CC(C)=CCC/C(C)=C/CC/C(C)=C/CC/C(C)=C/CC/C(C)=C/CC/C(C)=C/CC/C(C)=C/CC/C(C)=C/C/C1=C(\C)C(=O)C2=CC=CC=C2C1=O.[H]O[H]>>O=[Se](=O)([O-])[O-].CC(C)=CCC/C(C)=C/CC/C(C)=C/CC/C(C)=C/CC/C(C)=C/CC/C(C)=C/CC/C(C)=C/CC/C(C)=C/CC1=C(O)C2=CC=CC=C2C(O)=C1C
Status: approved, chemically balanced.

Literature: PMID:19415239

These participants make up RHEA:34939: selenite + menaquinone-8 + H2O = selenate + menaquinol-8
Gene Ontology function: GO:0033797 selenate reductase activity
Specific form of: selenite + a quinone + H2O = selenate + a quinol (RHEA:51636)
